Kinetic measurements of one enzymatic reaction
Schizosaccharomyces pombe: phosphoinositide 5-phosphatase (EC 3.1.3.36), syj1 (O43001). Source: Comparative mechanistic and substrate specificity study of inositol polyphosphate 5-phosphatase Schizosaccharomyces pombe Synaptojanin and SHIP2 (PMID 15316017).
  forward direction; cofactor Mg2+
  values for wildtype, pH 7.4, 30.0 °C: kcat/Km(1,2-Dibutanoyl-sn-glycero-3-phospho-(1'-inositol 4',5'-bisphosphate)) 1.4e+05 M^-1 s^-1

Reaction: H2O + 1,2-Dibutanoyl-sn-glycero-3-phospho-(1'-inositol 4',5'-bisphosphate) <-> Phosphate + 1,2-Dibutanoyl-sn-glycero-3-phospho-(1'-inositol 4'-phosphate) (SABIO-RK)
MetaNetX Reaction: MNXR133576